Pathway: tRNA-queuosine biosynthesis
Organism: Clostridium botulinum (strain Hall / ATCC 3502 / NCTC 13319 / Type A)

Class: tRNA modification

Member: S-adenosylmethionine:tRNA ribosyltransferase-isomerase, gene queA (CBO3069), UniProt A5I6F0, EC 2.4.99.17
  7-aminomethyl-7-carbaguanosine(34) in tRNA + S-adenosyl-L-methionine = epoxyqueuosine(34) in tRNA + adenine + L-methionine + 2 H(+) [RHEA:32155]
  Location: Cytoplasm
  Evidence for the pathway: by sequence model
Member: Queuine tRNA-ribosyltransferase, gene tgt (CBO3068), UniProt A5I6E9, EC 2.4.2.29
  7-aminomethyl-7-carbaguanine + guanosine(34) in tRNA = 7-aminomethyl-7-carbaguanosine(34) in tRNA + guanine [RHEA:24104]
  Cofactors: Zn(2+)
  Function: Catalyzes the base-exchange of a guanine (G) residue with the queuine precursor 7-aminomethyl-7-deazaguanine (PreQ1) at position 34 (anticodon wobble position) in tRNAs with GU(N) anticodons (tRNA-Asp, -Asn, -His and -Tyr). Catalysis occurs through a double-displacement mechanism. The nucleophile active site attacks the C1' of nucleotide 34 to detach the guanine base from the RNA, forming a covalent enzyme-RNA intermediate. The proton acceptor active site deprotonates the incoming PreQ1, allowing a nucleophilic attack on the C1' of the ribose to form the product. After dissociation, two additional enzymatic reactions on the tRNA convert PreQ1 to queuine (Q), resulting in the hypermodified nucleoside queuosine (7-(((4,5-cis-dihydroxy-2-cyclopenten-1-yl)amino)methyl)-7-deazaguanosine).
  Evidence for the pathway: by sequence model
